Equation: (2E)-4-hydroxy-3-methylbut-2-enyl diphosphate + 2 oxidized [2Fe-2S]-[ferredoxin] + H2O = 2-C-methyl-D-erythritol 2,4-cyclic diphosphate + 2 reduced [2Fe-2S]-[ferredoxin] + H(+)
Left side:
- (2E)-4-hydroxy-3-methylbut-2-enyl diphosphate [(2E)-4-hydroxy-3-methylbut-2-enyl diphosphate(3−)]: CHEBI:128753; formula C5H9O8P2, charge -3; SMILES C/C(=C\COP(=O)([O-])OP(=O)([O-])[O-])CO
- H2O [water]: CHEBI:15377; formula H2O, charge 0; SMILES O
- 2 x oxidized [2Fe-2S]-[ferredoxin]: GENERIC:10000; reactive part [2Fe-2S](2+) (CHEBI:33737)
Right side:
- 2-C-methyl-D-erythritol 2,4-cyclic diphosphate [2-C-methyl-D-erythritol 2,4-cyclic diphosphate(2−)]: CHEBI:58483; formula C5H10O9P2, charge -2; SMILES C[C@@]1(CO)OP(=O)([O-])OP(=O)([O-])OC[C@H]1O
- H(+) [hydron]: CHEBI:15378; formula H, charge 1; SMILES [H+]
- 2 x reduced [2Fe-2S]-[ferredoxin]: GENERIC:10001; reactive part [2Fe-2S](1+) (CHEBI:33738)
Reaction SMILES (left to right): C/C(=C\COP(=O)([O-])OP(=O)([O-])[O-])CO.S1[Fe+]S[Fe+]1.S1[Fe+]S[Fe+]1.[H]O[H]>>C[C@@]1(CO)OP(=O)([O-])OP(=O)([O-])OC[C@H]1O.S1[Fe]S[Fe+]1.S1[Fe]S[Fe+]1.[H+]
Status: approved, chemically balanced.

Enzymes curated in Swiss-Prot (28 proteins, 28 organisms):
- Arabidopsis thaliana (Mouse-ear cress): ISPG (F4K0E8; experimental; PMID:15650872)
- Thermosynechococcus vestitus (strain NIES-2133 / IAM M-273 / BP-1): ispG (Q8DK70; experimental; PMID:15792953)
- Acaryochloris marina (strain MBIC 11017): ispG (B0C6E1; by sequence model)
- Crocosphaera subtropica (strain ATCC 51142 / BH68) (Cyanothece sp. (strain ATCC 51142)): ispG (B1WQF1; by sequence model)
- Cyanothece sp. (strain PCC 7425 / ATCC 29141): ispG (B8HSI6; by sequence model)
- Gloeobacter violaceus (strain ATCC 29082 / PCC 7421): ispG (Q7NFA4; by sequence model)
- Gloeothece citriformis (strain PCC 7424) (Cyanothece sp. (strain PCC 7424)): ispG (B7KJJ4; by sequence model)
- Microcystis aeruginosa (strain NIES-843 / IAM M-2473): ispG (B0JJJ8; by sequence model)
- Nostoc punctiforme (strain ATCC 29133 / PCC 73102): ispG (B2J1G1; by sequence model)
- Nostoc sp. (strain PCC 7120 / SAG 25.82 / UTEX 2576): ispG (P58666; by sequence model)
- Oryza sativa subsp. japonica (Rice): ISPG (Q6K8J4)
- Parasynechococcus marenigrum (strain WH8102): ispG (Q7U712; by sequence model)
- Picosynechococcus sp. (strain ATCC 27264 / PCC 7002 / PR-6) (Agmenellum quadruplicatum): ispG (B1XHZ7; by sequence model)
- Prochlorococcus marinus (strain MIT 9313): ispG (Q7V7G9; by sequence model)
- Prochlorococcus marinus (strain SARG / CCMP1375 / SS120): ispG (Q7VBS7; by sequence model)
- Prochlorococcus marinus subsp. pastoris (strain CCMP1986 / NIES-2087 / MED4): ispG (Q7V215; by sequence model)
- Providencia stuartii: ispG (P72241)
- Rippkaea orientalis (strain PCC 8801 / RF-1) (Cyanothece sp. (strain PCC 8801)): ispG (B7K5R5; by sequence model)
- Synechococcus elongatus (strain ATCC 33912 / PCC 7942 / FACHB-805) (Anacystis nidulans R2): ispG (Q31QC4; by sequence model)
- Synechococcus sp. (strain ATCC 27144 / PCC 6301 / SAUG 1402/1) (Anacystis nidulans): ispG (Q5N3W3; by sequence model)
- Synechococcus sp. (strain CC9311): ispG (Q0I9J4; by sequence model)
- Synechococcus sp. (strain CC9605): ispG (Q3AK30; by sequence model)
- Synechococcus sp. (strain CC9902): ispG (Q3AXP3; by sequence model)
- Synechococcus sp. (strain JA-2-3B'a(2-13)) (Cyanobacteria bacterium Yellowstone B-Prime): ispG (Q2JPZ9; by sequence model)
- Synechococcus sp. (strain JA-3-3Ab) (Cyanobacteria bacterium Yellowstone A-Prime): ispG (Q2JS69; by sequence model)
- Synechocystis sp. (strain ATCC 27184 / PCC 6803 / Kazusa): ispG (P73672; by sequence model)
- Trichodesmium erythraeum (strain IMS101): ispG (Q10W70; by sequence model)
- Trichormus variabilis (strain ATCC 29413 / PCC 7937) (Anabaena variabilis): ispG (Q3MG27; by sequence model)

Literature: PMID:15792953, PMID:15650872, PMID:16480720

Enzyme classification: EC 1.17.7.1, (E)-4-hydroxy-3-methylbut-2-enyl-diphosphate synthase (ferredoxin)
Gene Ontology function: GO:0046429 4-hydroxy-3-methylbut-2-en-1-yl diphosphate synthase activity (ferredoxin)
Cross-references: MetaCyc RXN0-882; KEGG R08689
Rhea entry RHEA:26119.
